Complex: TLE1-TLE2 complex
Species: Homo sapiens
Database: CORUM
Description: TLE1/2 heterodimer has no DNA-binding ability but can be recuited to specific DNA sites through interaction with DNA-binding proteins.
Functions: protein binding; nucleus; negative regulation of DNA-templated transcription
Purification: two hybrid; pull down
Reference: PMID 9874198

Subunits (2):
- TLE1 (TLE family member 1, transcriptional corepressor): Transducin-like enhancer protein 1
- TLE2 (TLE family member 2, transcriptional corepressor): Transducin-like enhancer protein 2
